hsa-miR-941
Homo sapiens, miRTarBase

Content: experimentally tested microRNA to target interactions; genes are those of the organism named

Repressed targets with strong evidence (1):
- KDM6B (lysine demethylase 6B): Luciferase reporter assay, Western blot, Immunofluorescence, qRT-PCR (site CCGCGGCUCCAGCCGGGUU); Flow, qRT-PCR, Western blot; PMID 25049231, 27755585

Weak evidence from CLASH, PMID 23622248 (26):
DDB1 SGSH PWWP2A RPS7 CDC20 GRK5 RCC1 EIF4H CDC42EP4 P4HA1 PIGS ARSB ARMC7 CKS1B STAMBPL1 ATAD2 UBA2 G3BP1 DYM GTF3C1 BHLHE40 XRCC6 PPP2R1A FTH1 PFN1
CREG1

Weak evidence from HITS-CLIP, PMID 19536157 (1):
ITPKB

Weak evidence from HITS-CLIP, PMID 23313552 (2):
- HS3ST1 (heparan sulfate-glucosamine 3-sulfotransferase 1)
- RRP7A (ribosomal RNA processing 7 homolog A)

Weak evidence from HITS-CLIP, PMID 23824327 (3):
LRRC2 TPST2 ZNF749

Weak evidence from PAR-CLIP, PMID 20371350 (1):
- TAMALIN (trafficking regulator and scaffold protein tamalin)

Weak evidence from PAR-CLIP, PMID 22012620 (1):
FOXO1

Weak evidence from PAR-CLIP, PMID 22100165 (2):
- FXYD2 (FXYD domain containing ion transport regulator 2)
- MRPL17 (mitochondrial ribosomal protein L17)

Weak evidence from PAR-CLIP, PMID 22291592 (2):
- ATP1B4 (ATPase Na+/K+ transporting family member beta 4)
- PLEKHG2 (pleckstrin homology and RhoGEF domain containing G2)

Weak evidence from PAR-CLIP, PMID 23446348 (5):
AQR, CEP19, FBXL13, LRRC27, RBM4B

Weak evidence from PAR-CLIP, PMID 23592263 (8):
TRPS1, NQO2, ASB6, ZNF431, CLSTN1, HSPA6, ECSIT, HRNR

Weak evidence from PAR-CLIP, PMID 26701625 (2):
NFIX, CTSA

Weak evidence from PAR-CLIP, PMID 27292025 (1):
NDST3
